MNXR146437: Sphingolipid long chain base kinase phytosphingosine

Reaction: (4R)-hydroxysphinganine 1-phosphate (MNXM1104415) + ADP (MNXM40333) = Phytosphingosine (MNXM1104920) + ATP (MNXM3)
Not balanced or not checked.
EC numbers: 2.7.1.91 (sphingosine kinase)

The same reaction in each source database:
- BiGG SLCBK2 (Sphingolipid long chain base kinase phytosphingosine): ADP C10H12N5O10P2 + H+ + Phytosphingosine 1 phosphate C18H39NO6P = ATP C10H12N5O13P3 + Phytosphingosine C18H40NO3
